Network: Mutation-inactivated UBQLN2 to 26S proteasome-mediated protein degradation
KEGG network element N01146, Homo sapiens
Type: Variant

Definition
UBQLN2* -| (Protein+UB) -- 26S -> Peptide

Steps
(1) UBQLN2* inhibits (Protein+UB) (Protein+(RPS27A, UBA52, UBB, UBC)).
(2) (Protein+UB) is converted or moved to Peptide by 26S (PSMA6+PSMA2+PSMA4+PSMA7+PSMA8+PSMA5+PSMA1+PSMA3+PSMB6+PSMB7+PSMB3+PSMB2+PSMB5+PSMB1+PSMB4+PSMC2+PSMC1+PSMC4+PSMC6+PSMC3+PSMC5+PSMD2+PSMD1+PSMD3+PSMD9+PSMD12+PSMD11+PSMD6+PSMD7+PSMD13+PSMD4+PSMD14+PSMD8+ADRM1+SEM1).

Variants
- 29978v1 (UBQLN2*)  UBQLN2 mutation

Metabolites
- Protein (C00017)
- Peptide (C00012)

Genes
- UBQLN2; ubiquilin 2 (GeneID 29978)
- RPS27A; ribosomal protein S27a (GeneID 6233)
- UBA52; ubiquitin A-52 residue ribosomal protein fusion product 1 (GeneID 7311)
- UBB; ubiquitin B (GeneID 7314)
- UBC; ubiquitin C (GeneID 7316)
- PSMA6; proteasome 20S subunit alpha 6 (GeneID 5687)
- PSMA2; proteasome 20S subunit alpha 2 (GeneID 5683)
- PSMA4; proteasome 20S subunit alpha 4 (GeneID 5685)
- PSMA7; proteasome 20S subunit alpha 7 (GeneID 5688)
- PSMA8; proteasome 20S subunit alpha 8 (GeneID 143471)
- PSMA5; proteasome 20S subunit alpha 5 (GeneID 5686)
- PSMA1; proteasome 20S subunit alpha 1 (GeneID 5682)
- PSMA3; proteasome 20S subunit alpha 3 (GeneID 5684)
- PSMB6; proteasome 20S subunit beta 6 (GeneID 5694)
- PSMB7; proteasome 20S subunit beta 7 (GeneID 5695)
- PSMB3; proteasome 20S subunit beta 3 (GeneID 5691)
- PSMB2; proteasome 20S subunit beta 2 (GeneID 5690)
- PSMB5; proteasome 20S subunit beta 5 (GeneID 5693)
- PSMB1; proteasome 20S subunit beta 1 (GeneID 5689)
- PSMB4; proteasome 20S subunit beta 4 (GeneID 5692)
- PSMC2; proteasome 26S subunit, ATPase 2 (GeneID 5701)
- PSMC1; proteasome 26S subunit, ATPase 1 (GeneID 5700)
- PSMC4; proteasome 26S subunit, ATPase 4 (GeneID 5704)
- PSMC6; proteasome 26S subunit, ATPase 6 (GeneID 5706)
- PSMC3; proteasome 26S subunit, ATPase 3 (GeneID 5702)
- PSMC5; proteasome 26S subunit, ATPase 5 (GeneID 5705)
- PSMD2; proteasome 26S subunit, non-ATPase 2 (GeneID 5708)
- PSMD1; proteasome 26S subunit, non-ATPase 1 (GeneID 5707)
- PSMD3; proteasome 26S subunit, non-ATPase 3 (GeneID 5709)
- PSMD9; proteasome 26S subunit, non-ATPase 9 (GeneID 5715)
- PSMD12; proteasome 26S subunit, non-ATPase 12 (GeneID 5718)
- PSMD11; proteasome 26S subunit, non-ATPase 11 (GeneID 5717)
- PSMD6; proteasome 26S subunit, non-ATPase 6 (GeneID 9861)
- PSMD7; proteasome 26S subunit, non-ATPase 7 (GeneID 5713)
- PSMD13; proteasome 26S subunit, non-ATPase 13 (GeneID 5719)
- PSMD4; proteasome 26S subunit, non-ATPase 4 (GeneID 5710)
- PSMD14; proteasome 26S subunit, non-ATPase 14 (GeneID 10213)
- PSMD8; proteasome 26S subunit, non-ATPase 8 (GeneID 5714)
- ADRM1; adhesion regulating molecule 1 (GeneID 11047)
- SEM1; SEM1 26S proteasome complex subunit (GeneID 7979)

Network maps
- Amyotrophic lateral sclerosis (nt06464)
- Pathways of neurodegeneration (nt06466)

Pathways
- Amyotrophic lateral sclerosis (hsa05014)

Diseases
- Amyotrophic lateral sclerosis (ALS) (H00058)

References
- Lin G et al. Amyotrophic Lateral Sclerosis Pathogenesis Converges on Defects in Protein Homeostasis Associated with TDP-43 Mislocalization and Proteasome-Mediated Degradation Overload. Curr Top Dev Biol 121:111-171 (2017) doi:10.1016/bs.ctdb.2016.07.004
- Renaud L et al. Key role of UBQLN2 in pathogenesis of amyotrophic lateral sclerosis and frontotemporal dementia. Acta Neuropathol Commun 7:103 (2019) doi:10.1186/s40478-019-0758-7
- Webster CP et al. Protein Homeostasis in Amyotrophic Lateral Sclerosis: Therapeutic Opportunities? Front Mol Neurosci 10:123 (2017) doi:10.3389/fnmol.2017.00123
